Amfepramone (INN)
KEGG drug D07444
Also called: Diethylpropion (BAN)

Properties
* Formula: C13H19NO
* Exact mass: 205.1467
* Mol weight: 205.30

Efficacy
* Appetite suppressant

Targets
* SLC6A2 (NAT1)
* SLC6A3 (DAT1)

Pathways of the targets
* Synaptic vesicle cycle (hsa04721)
* Dopaminergic synapse (hsa04728)

Class
* Gastrointestinal agent
* DG01705  Anoretic
* DG01704  Phenethylamine anorexic

Classification
* Anatomical Therapeutic Chemical (ATC) classification > A ALIMENTARY TRACT AND METABOLISM > A08 ANTIOBESITY PREPARATIONS, EXCL. DIET PRODUCTS > A08A ANTIOBESITY PREPARATIONS, EXCL. DIET PRODUCTS > A08AA Centrally acting antiobesity products > A08AA03 Amfepramone
* Drug groups > Gastrointestinal agent > DG01705  Anoretic > DG01704  Phenethylamine anorexic > DG00104  Amfepramone
* Target-based classification of drugs > Transporters > Solute carrier family > SLC6 > SLC6A2 (NAT1)
* Target-based classification of drugs > Transporters > Solute carrier family > SLC6 > SLC6A3 (DAT1)
* Narcotics and psychotropics in Japan [br08308.html] > Psychotropics by Cabinet order Article 3 (78 substances)

Comment
* Same as: C06954
* ATC code: A08AA03
* Chemical structure group: DG00104
* Product (DG00104): D03801<US>

Cross-references
* CAS: 90-84-6
* PubChem: 51091775
* LigandBox: D07444
* NIKKAJI: J4.327C
